microRNA: hsa-miR-519e-3p
Species: Homo sapiens
Database: miRTarBase
Content: experimentally tested microRNA to target interactions; genes are those of the organism named

Repressed targets with strong evidence (1):
- CDKN1A (cyclin dependent kinase inhibitor 1A): qRT-PCR, Luciferase reporter assay, Western blot; PMID 20190813

Weak evidence from HITS-CLIP, PMID 19536157 (2):
AGPAT4 YTHDC1

Weak evidence from HITS-CLIP, PMID 23313552 (3):
DHODH, EEIG2, STX16

Weak evidence from HITS-CLIP, PMID 23824327 (6):
GALNT2 HSPA12B OMA1 SPN UEVLD ZC3H12B

Weak evidence from HITS-CLIP, PMID 24906430 (1):
PIWIL2

Weak evidence from HITS-CLIP, PMID 28735896 (1):
APLN

Weak evidence from PAR-CLIP, HITS-CLIP, PMID 21572407 (1):
OIP5

Weak evidence from PAR-CLIP, PMID 20371350 (4):
ZNF786, POU2F1, F2R, NSA2

Weak evidence from PAR-CLIP, PMID 21572407 (3):
BARHL2, RORA, SYNM

Weak evidence from PAR-CLIP, PMID 22012620 (6):
- AREL1 (apoptosis resistant E3 ubiquitin protein ligase 1)
- CLOCK (clock circadian regulator)
- MYO3A (myosin IIIA)
- PRKAR1A (protein kinase cAMP-dependent type I regulatory subunit alpha)
- SAR1B (secretion associated Ras related GTPase 1B)
- SMC1A (structural maintenance of chromosomes 1A)

Weak evidence from PAR-CLIP, PMID 22100165 (6):
COX15, FLT1, ZNF75A, EVX2, LMBRD2, CHML

Weak evidence from PAR-CLIP, PMID 22291592 (1):
- SLC12A7 (solute carrier family 12 member 7)

Weak evidence from PAR-CLIP, PMID 23446348 (2):
AFF1 MKI67

Weak evidence from PAR-CLIP, PMID 23592263 (3):
- CDKN1B (cyclin dependent kinase inhibitor 1B)
- THY1 (Thy-1 cell surface antigen)
- WAC (WW domain containing adaptor with coiled-coil)

Weak evidence from PAR-CLIP, PMID 24398324 (2):
- GIGYF1 (GRB10 interacting GYF protein 1)
- TLK1 (tousled like kinase 1)

Weak evidence from PAR-CLIP, PMID 26701625 (5):
- ADD1 (adducin 1)
- APLP2 (amyloid beta precursor like protein 2)
- GLIS2 (GLIS family zinc finger 2)
- PIGO (phosphatidylinositol glycan anchor biosynthesis class O)
- ZNF726 (zinc finger protein 726)

Weak evidence from PAR-CLIP, PMID 27292025 (5):
ADAM22, ESCO2, F2RL2, PCF11, TMEM169
